# GABRA3+GABRB3+GABRG2
Organism: Homo sapiens
Identifier: complex of P18507_P28472_P34903

Regulation collected from pathway and interaction resources:
- GAD1+SLC32A1 complex acts on GABRA3+GABRB3+GABRG2 [CellChatDB, CellPhoneDB; PMID 23038269, 34417930]
- GAD1+SLC6A1 complex acts on GABRA3+GABRB3+GABRG2 [CellChatDB, CellPhoneDB; PMID 23038269, 34417930]
- GAD1+SLC6A11 complex acts on GABRA3+GABRB3+GABRG2 [CellChatDB, CellPhoneDB; PMID 23038269, 34417930]
- GAD1+SLC6A12 complex acts on GABRA3+GABRB3+GABRG2 [CellChatDB, CellPhoneDB; PMID 23038269, 34417930]
- GAD1+SLC6A13 complex acts on GABRA3+GABRB3+GABRG2 [CellChatDB, CellPhoneDB; PMID 23038269, 34417930]
- GAD1+SLC6A6 complex acts on GABRA3+GABRB3+GABRG2 [CellChatDB, CellPhoneDB; PMID 23038269, 34417930]
- GAD1+SLC6A8 complex acts on GABRA3+GABRB3+GABRG2 [CellChatDB, CellPhoneDB; PMID 23038269, 34417930]
- GAD2+SLC32A1 complex acts on GABRA3+GABRB3+GABRG2 [CellChatDB, CellPhoneDB; PMID 23038269, 34417930]
- GAD2+SLC6A1 complex acts on GABRA3+GABRB3+GABRG2 [CellChatDB, CellPhoneDB; PMID 23038269, 34417930]
- GAD2+SLC6A11 complex acts on GABRA3+GABRB3+GABRG2 [CellChatDB, CellPhoneDB; PMID 23038269, 34417930]
- GAD2+SLC6A12 complex acts on GABRA3+GABRB3+GABRG2 [CellChatDB, CellPhoneDB; PMID 23038269, 34417930]
- GAD2+SLC6A13 complex acts on GABRA3+GABRB3+GABRG2 [CellChatDB, CellPhoneDB; PMID 23038269, 34417930]
- GAD2+SLC6A6 complex acts on GABRA3+GABRB3+GABRG2 [CellChatDB, CellPhoneDB; PMID 23038269, 34417930]
- GAD2+SLC6A8 complex acts on GABRA3+GABRB3+GABRG2 [CellChatDB, CellPhoneDB; PMID 23038269, 34417930]

Intercellular roles and location: cell surface, ion channel, plasma membrane, receptor, transmembrane, transporter